MNXR203438: reaction in the MetaNetX namespace

Reaction: a wax ester + CoA = a fatty acyl-CoA + a very long-chain fatty alcohol
Not balanced or not checked.
Compounds:
- a wax ester (MNXM10887; chebi:10036), CO2*2, charge 0, SMILES [*]OC([*])=O
- CoA (MNXM727276; chebi:57287), C21H32N7O16P3S, charge -4, SMILES CC(C)(COP(=O)([O-])OP(=O)([O-])OC[C@H]1O[C@@H](N2C=NC3=C2N=CN=C3N)[C@H](O)[C@@H]1OP(=O)([O-])[O-])[C@@H](O)C(=O)NCCC(=O)NCCS
- a fatty acyl-CoA (MNXM1371183; chebi:77636), C22H31N7O17P3S*, charge -4, SMILES [*]C(=O)SCCNC(=O)CCNC(=O)[C@H](O)C(C)(C)COP(=O)([O-])OP(=O)([O-])OC[C@H]1O[C@@H](N2C=NC3=C2N=CN=C3N)[C@H](O)[C@@H]1OP(=O)([O-])[O-]
- a very long-chain fatty alcohol (MNXM1561300; chebi:197504), H4O*, charge 0, SMILES [H]O[*]([H])([H])[H]

The same reaction in each source database:
- Rhea 81823: a very long-chain fatty alcohol + a fatty acyl-CoA = a very-long-chain alcohol wax ester + CoA
